Automatic matches of the figure's words to Homo sapiens gene names (unchecked): GPI, KHK, SORD, COMT, CAD, APOH, ACLY, PDC, MAX

Caption: Metabolic pathway analysis centered on glycolysis/gluconeogenesis. The circle and square heatmaps represent the expression of DEMs and DEGs at three developmental stages, respectively.
Paper: Transcriptomic and Metabolomic Analysis of Quality Changes during Sweet Cherry Fruit Development and Mining of Related Genes. Chaoqun Chen, et al. Int J Mol Sci. 2022 Jul;23(13):7402. PMC9266358, F8
Pathway figure: Transcriptomic and Metabolomic Analysis of Quality Changes during Sweet Cherry Fruit Development and Mining of Related Genes
